nop10 (ZFIN:ZDB-GENE-041007-4)
GO-CAM causal activity model. Organism: Danio rerio.

Annotated activities:
- nop10 acts causally upstream of or within rRNA processing [PMID 21921046]
- nop10 acts causally upstream of or within primitive hemopoiesis [PMID 21921046]